Organism: Saccharomyces cerevisiae S288C
EC: 3.1.2.1

Function
Presumably involved in regulating the intracellular acetyl-CoA pool for fatty acid and cholesterol synthesis and fatty acid oxidation. It may be involved in overall regulation of acetylation during melatonin synthesis.

Reactions catalysed
Acetyl-CoA + Water => Coenzyme A + Acetic acid

Enzyme or complex: acetyl-CoA hydrolase (ACH1, UniProt P32316)